Regulon: CooA regulon
Species: Desulfovibrio magneticus RS-1
Database: RegPrecise 3
Biological process: Carbon monoxide utilization
Regulator family: CRP
Regulator locus tag: DMR_25770
Regulog: CooA - Desulfovibrionales
Regulator type: Transcription factor
Size: 2 genes in 1 operons
Method: comparative genomics reconstruction; positions are relative to the first gene's start codon

Regulated operons:
- cooS-cooC. Site: TGTCGGCAATCTGACA at -98 (score 5.5). Genes: cooS (DMR_25780): Carbon monoxide dehydrogenase CooS subunit (EC 1.2.99.2); cooC (DMR_25790): CO dehydrogenase accessory protein CooC (nickel insertion).
